MNXR194145: reaction in the MetaNetX namespace

Reaction: 1-hexadecanoyl-2-(9Z,12Z-octadecadienoyl)-sn-glycero-3-phosphocholine + a 1-O-(1Z-alkenyl)-sn-glycero-3-phosphoethanolamine = 1-hexadecanoyl-sn-glycero-3-phosphocholine + 1-O-(1Z-alkenyl)-2-(9Z,12Z-octadecadienoyl)-sn-glycero-3-phosphoethanolamine
Not balanced or not checked.
Compounds:
- 1-hexadecanoyl-2-(9Z,12Z-octadecadienoyl)-sn-glycero-3-phosphocholine (MNXM1107143; chebi:73002), C42H80NO8P, charge 0, SMILES CCCCC/C=C\C/C=C\CCCCCCCC(=O)O[C@H](COC(=O)CCCCCCCCCCCCCCC)COP(=O)([O-])OCC[N+](C)(C)C
- a 1-O-(1Z-alkenyl)-sn-glycero-3-phosphoethanolamine (MNXM1107282; chebi:77288), C7H15NO6P*, charge 0, SMILES [*]/C=C\OC[C@@H](O)COP(=O)([O-])OCC[NH3+]
- 1-hexadecanoyl-sn-glycero-3-phosphocholine (MNXM1107742; chebi:72998), C24H50NO7P, charge 0, SMILES CCCCCCCCCCCCCCCC(=O)OC[C@@H](O)COP(=O)([O-])OCC[N+](C)(C)C
- 1-O-(1Z-alkenyl)-2-(9Z,12Z-octadecadienoyl)-sn-glycero-3-phosphoethanolamine (MNXM1133169; chebi:149549), C25H45NO7P*, charge 0, SMILES [*]/C=C\OC[C@H](COP(=O)([O-])OCC[NH3+])OC(=O)CCCCCCC/C=C\C/C=C\CCCCC

The same reaction in each source database:
- Rhea 63784: 1-hexadecanoyl-2-(9Z,12Z-octadecadienoyl)-sn-glycero-3-phosphocholine + a 1-O-(1Z-alkenyl)-sn-glycero-3-phosphoethanolamine = 1-O-(1Z-alkenyl)-2-(9Z,12Z-octadecadienoyl)-sn-glycero-3-phosphoethanolamine + 1-hexadecanoyl-sn-glycero-3-phosphocholine
